Organism: Anaeromyxobacter dehalogenans (strain ATCC BAA-258 / DSM 21875 / 2CP-1)

Member: Cysteine desulfurase IscS, gene iscS (A2cp1_0618), UniProt B8JC53, EC 2.8.1.7
  (sulfur carrier)-H + L-cysteine = (sulfur carrier)-SH + L-alanine [RHEA:43892]
  Cofactors: pyridoxal 5'-phosphate
  Location: Cytoplasm
  Function: Master enzyme that delivers sulfur to a number of partners involved in Fe-S cluster assembly, tRNA modification or cofactor biosynthesis. Catalyzes the removal of elemental sulfur atoms from cysteine to produce alanine. Functions as a sulfur delivery protein for Fe-S cluster synthesis onto IscU, an Fe-S scaffold assembly protein, as well as other S acceptor proteins.
  Evidence for the pathway: by sequence model

Pathway: iron-sulfur cluster biosynthesis (cofactor biosynthesis) in Anaeromyxobacter dehalogenans (strain ATCC BAA-258 / DSM 21875 / 2CP-1).
